Organism: Pseudomonas aeruginosa UCBPP-PA14
EC: 4.1.3.40

Reactions catalysed:
Chorismate => Pyruvic acid + 4-Hydroxybenzoic acid

Function:
Removes the pyruvyl group from chorismate, with concomitant aromatization of the ring, to provide 4-hydroxybenzoate (4HB) for the ubiquinone pathway.

Enzyme or complex: chorismate lyase (Probable chorismate pyruvate-lyase, ubiC, UniProt Q02E05)